Reaction: CTP (MNXM1103718) + 1,2-diisotetradecanoyl-sn-glycerol 3-phosphate (MNXM6583) = diphosphate (MNXM11) + CDP-1,2-diisotetradecanoylglycerol (MNXM8382)
Not balanced or not checked.
Compounds:
- CTP (MNXM1103718; chebi:37563), C9H12N3O14P3, charge -4, SMILES NC1=NC(=O)N([C@@H]2O[C@H](COP(=O)([O-])OP(=O)([O-])OP(=O)([O-])[O-])[C@@H](O)[C@H]2O)C=C1
- 1,2-diisotetradecanoyl-sn-glycerol 3-phosphate (MNXM6583; seedM:cpd15679)
- diphosphate (MNXM11; chebi:33019), HO7P2, charge -3, SMILES [H]OP(=O)([O-])OP(=O)([O-])[O-]
- CDP-1,2-diisotetradecanoylglycerol (MNXM8382; seedM:cpd15685)

The same reaction in each source database:
- ModelSEED: CTP + 1,2-diisotetradecanoyl-sn-glycerol 3-phosphate = PPi + H+ + CDP-1,2-diisotetradecanoylglycerol

Names: isotetradecanoyl-phosphatidate cytidylyltransferase; phosphatidate cytidylyltransferase
EC numbers: 2.7.7.41 (phosphatidate cytidylyltransferase)
Source identifiers: ModelSEED rxn10222
MetaNetX MNXR136218
